Organism: Escherichia coli O157:H7 (strain EC4115 / EHEC)

Member: Anhydro-N-acetylmuramic acid kinase, gene anmK (ECH74115_2352), UniProt B5Z474, EC 2.7.1.170
  1,6-anhydro-N-acetyl-beta-muramate + ATP + H2O = N-acetyl-D-muramate 6-phosphate + ADP + H(+) [RHEA:24952]
  Evidence for the pathway: by sequence model
Member: N-acetylmuramic acid 6-phosphate etherase, gene murQ (ECH74115_3658), UniProt B5YZX3, EC 4.2.1.126
  N-acetyl-D-muramate 6-phosphate + H2O = N-acetyl-D-glucosamine 6-phosphate + (R)-lactate [RHEA:26410]
  Evidence for the pathway: by sequence model

Pathway: 1,6-anhydro-N-acetylmuramate degradation (amino-sugar metabolism) in Escherichia coli O157:H7 (strain EC4115 / EHEC).
